Pathway figure: Hypoxia signaling pathway in DM patients 4d post-CPB/C
Paper: Increased vascular permeability after CABG in diabetic patients is associated with increased expression of VEGF and HGF. Sirisha Emani, et al. J Thorac Cardiovasc Surg. ;138(1):185-191. PMC2762706, Figure 3
Candidate Homo sapiens genes, from OCR of the figure and alias matching: VHL, P4HB, ARNT, EPO, VEGFA, LDHA, SUMO1

Caption: Hypoxia signaling pathway in DM patients 4d post-CPB/C. Genes colored in dark gray indicate up-regulated genes and in light gray represent down- regulated genes in DM patients. None of the genes in this pathway were up- or down- regulated in ND patients at 4d post CPB/C. Data was analyzed through the use of Ingenuity Pathway analysis (Ingenuity Systems, www.ingenuity.com). DM: patients with diabetes mellitus; ND: patients without diabetes mellitus.
